Curated chemical-gene interactions, Comparative Toxicogenomics Database
Organism: Homo sapiens

Interactions in context:
- the compound binds to and results in increased activity of NR1I2 protein (PMID 21115097)

Compound: triforine (MeSH C012591)
